MNXR190304: formate:acceptor oxidoreductase

Reaction: AH2 (MNXM1102421) + CO2 (MNXM13) = A (MNXM35) + formate (MNXM39)
Not balanced or not checked.
EC numbers: 1.1.99.33 (Transferred entry: 1.17.98.4)

The same reaction in each source database:
- ModelSEED rxn16325 (formate:acceptor oxidoreductase; R09481): Formate + A = CO2 + AH2
